Histidine Metabolism in Blattabacterium cuenoti
Subsystem of Ponce-de-Léon2013 - Genome scale metabolic model for Blattabacterium cuenoti (iMP240) (BioModels MODEL1311070000), a genome-scale metabolic model of Blattabacterium cuenoti. It holds 11 reactions and 9 genes.

reaction | equation | compartment | EC | gene rule | PMID
phosphoribosylpyrophosphate synthetase | ATP_C10H12N5O13P3 + alpha-D-Ribose 5-phosphate_C5H9O8P => AMP_C10H12N5O7P + H+_H + 5-Phospho-alpha-D-ribose 1-diphosphate_C5H8O14P3 | cytosol | 2.7.6.1 | BLBBGE_497 | -
ATP phosphoribosyltransferase | ATP_C10H12N5O13P3 + 5-Phospho-alpha-D-ribose 1-diphosphate_C5H8O14P3 => Diphosphate_HO7P2 + 1-(5-Phosphoribosyl)-ATP_C15H19N5O20P4 | cytosol | 2.4.2.17 | BLBBGE_433 | -
phosphoribosyl-ATP pyrophosphatase | H2O_H2O + 1-(5-Phosphoribosyl)-ATP_C15H19N5O20P4 => H+_H + Diphosphate_HO7P2 + 1-(5-Phosphoribosyl)-AMP_C15H19N5O14P2 | cytosol | 3.6.1.31 | BLBBGE_440 | -
phosphoribosyl-AMP cyclohydrolase | H2O_H2O + 1-(5-Phosphoribosyl)-AMP_C15H19N5O14P2 => 1-(5-Phosphoribosyl)-5-[(5-phosphoribosylamino)methylideneamino]imidazole-4-carboxamide_C15H21N5O15P2 | cytosol | 3.5.4.19 | BLBBGE_440 | -
1-(5-phosphoribosyl)-5-[(5-phosphoribosylamino)methylideneamino)imidazole-4-carboxamide isomerase (irreversible) | 1-(5-Phosphoribosyl)-5-[(5-phosphoribosylamino)methylideneamino]imidazole-4-carboxamide_C15H21N5O15P2 => 5-[(5-phospho-1-deoxyribulos-1-ylamino)methylideneamino]-1-(5-phosphoribosyl)imidazole-4-carboxamide_C15H21N5O15P2 | cytosol | 5.3.1.16 | BLBBGE_438 | -
Imidazole-glycerol-3-phosphate synthase | L-Glutamine_C5H10N2O3 + 5-[(5-phospho-1-deoxyribulos-1-ylamino)methylideneamino]-1-(5-phosphoribosyl)imidazole-4-carboxamide_C15H21N5O15P2 => 5-Amino-1-(5-Phospho-D-ribosyl)imidazole-4-carboxamide_C9H13N4O8P + D-erythro-1-(Imidazol-4-yl)glycerol 3-phosphate_C6H9N2O6P + L-Glutamate_C5H8NO4 + H+_H | cytosol | 2.4.2.- | BLBBGE_437 and BLBBGE_439 | -
imidazoleglycerol-phosphate dehydratase | D-erythro-1-(Imidazol-4-yl)glycerol 3-phosphate_C6H9N2O6P => H2O_H2O + 3-(Imidazol-4-yl)-2-oxopropyl phosphate_C6H7N2O5P | cytosol | 4.2.1.19 | BLBBGE_436 | -
ATP maintenance requirement | ATP_C10H12N5O13P3 + H2O_H2O => ADP_C10H12N5O10P2 + H+_H + Phosphate_HO4P | cytosol | 3.6.1.15, 3.6.1.3, 3.6.1.5 | - | -
histidinol dehydrogenase | H2O_H2O + L-Histidinol_C6H12N3O + 2 Nicotinamide adenine dinucleotide_C21H26N7O14P2 => 3 H+_H + L-Histidine_C6H9N3O2 + 2 Nicotinamide adenine dinucleotide - reduced_C21H27N7O14P2 | cytosol | 1.1.1.23 | BLBBGE_434 | -
histidinol-phosphatase | H2O_H2O + L-Histidinol phosphate_C6H11N3O4P => L-Histidinol_C6H12N3O + Phosphate_HO4P | cytosol | 3.1.3.15 | BLBBGE_436 | -
histidinol-phosphate transaminase | L-Glutamate_C5H8NO4 + 3-(Imidazol-4-yl)-2-oxopropyl phosphate_C6H7N2O5P <=> 2-Oxoglutarate_C5H4O5 + L-Histidinol phosphate_C6H11N3O4P | cytosol | 2.6.1.9 | BLBBGE_435 | -

Genes: BLBBGE_433, BLBBGE_434, BLBBGE_436, BLBBGE_435, BLBBGE_437, BLBBGE_439, BLBBGE_440, BLBBGE_438, BLBBGE_497